The Uncharacterized Prokaryotic Membrane Protein (UPMP) Family (TC 9.B.395)

Transporter Classification Database family. Class 9: Incompletely Characterized Transport Systems; subclass 9.B: Putative transport proteins. 7 transport systems.

9.B.395.1.1  Uncharacterized putative Na+/H+ antiporter of 300 aas and 6 or 7 TMSs in a 5 or 6 + 1 TMS arrangement. In the entire NCBI database, this is the only homologue that is annotated as a Na+/H+ antiporter, so it may be an error of annotation.
Example: Member of family 9.B.395 of Psychromonas ingrahamii
Protein: ABM03547.1 - Na+/H+ antiporter - Psychromonas ingrahamii 37 - 6 TMS

9.B.395.1.2  Uncharacterized protein of 302 aas and 6 TMSs in a 5 + 1 TMS arrangement.
Example: UP of Rhodovastum atsumiense
Protein: WP_150042092.1 - hypothetical protein - Rhodovastum atsumiense - 6 TMS

9.B.395.1.3  Uncharacterized protein of 297 aas and possibly 5 or 6 + 1 TMSs.
Example: UP of Vibrio superstes
Protein: WP_119010946.1 - hypothetical protein - Vibrio superstes - 4 TMS

9.B.395.2.1  Uncharacterized protein of 318 aas and possibly 6 TMSs in a 1 + 4 + 1 TMS arrangement.
Example: UP of Leptotrichia trevisanii
Protein: WP_026747394.1 - hypothetical protein - Leptotrichia trevisanii - 4 TMS

9.B.395.2.2  Uncharacterized protein of 278 aas and 6 putative TMSs in a 5 + 1 TMS arrangement.
Example: UP of Armatimonadetes bacterium (aquatic metagenome)
Protein: NQV19036.1 - hypothetical protein HQ534_10890 - Armatimonadetes bacterium - 6 TMS

9.B.395.3.1  Uncharacterized protein of 240 aas and 2 possibleTMSs near the N-terminus of the protein.
Example: UP of Cichorium endivia
Protein: KAI3517380.1 - hypothetical protein L1887_16594 - Cichorium endivia

9.B.395.3.2  Pentapeptide repeat-containing protein,PPRP, of 240 aas and one N-terminal TMS and possibly one central TMS.
Example: PRPP of Candidatus Eremiobacteraeota bacterium
Protein: MBV8154011.1 - MAG: pentapeptide repeat-containing protein - Candidatus Eremiobacteraeota bacterium - 1 TMS